RBM4: innate immunity interactions
Curated in InnateDB. Organism: Homo sapiens.

SUZ12 physically associates with RBM4 (physical association). anti bait coimmunoprecipitation, epithelial cell, prostate gland, PMID 24457600